acetyl tert-butyl dimethylindan
Homo sapiens, Comparative Toxicogenomics Database, MeSH C033118

Interactions in context:
- acetyl tert-butyl dimethylindan binds to and results in decreased activity of AR protein (PMID 17762842)
- acetyl tert-butyl dimethylindan binds to and results in increased activity of ESR1 protein (PMID 17762842)
